# CD28
Organism: Homo sapiens

Complexes listed under this subunit:
1. CD28 x2 [PDB; PDB:7vu5, PDB:8s6z]